TTLL7 (Homo sapiens): relations recorded in Comparative Toxicogenomics Database
Pathway Commons computed the links between genes from records about chemicals. Many just mean that two genes share a chemical or a treatment in the cited papers.

TTLL7 has its expression controlled by PPARA [PMID 19710929]; TGFB1 [PMID 30165855].
TTLL7 is affected by 17beta-estradiol [PMID 30165855]; Arsenic Trioxide [PMID 15894607]; CGP 52608 [PMID 28238834]; CH-223191 [PMID 29704546]; Copper [PMID 20971185]; S-(1,2-dichlorovinyl)-L-cysteine [PMID 35811015]; Tungsten carbide [PMID 20105288]; aflatoxin B1 [PMID 27153756]; all-trans-retinoic acid [PMID 15894607]; aristolochic acid A [PMID 33212167]; benzo[a]pyrene [PMID 27901495]; cisplatin [PMID 27392435]; cobalt atom [PMID 20105288]; cobalt dichloride [PMID 20105288]; cyclosporin A [PMID 20106945, 27989131]; doxorubicin [PMID 29803840]; formaldehyde [PMID 27905399]; methylarsonous acid [PMID 23487506]; methylmercury chloride [PMID 28001369]; nickel atom [PMID 24768652, 25583101]; nickel sulfate [PMID 22714537]; paracetamol [PMID 21420995, 33387578]; perfluorooctane-1-sulfonic acid [PMID 27153767]; pirinixic acid [PMID 19710929]; potassium chromate [PMID 22714537].
TTLL7 is affected by temozolomide [PMID 31758290]; testosterone [PMID 33359661]; trichostatin A [PMID 28542535]; valproic acid [PMID 23179753, 25979313, 27188386, 29154799].
TTLL7 is in a complex with RORA.